europium-labelled mouse INSL5
Type: peptide

Targets:
RXFP4 [RXFP4] (agonist; pKd 8.3; human; PMID 21866895)
RXFP4 [Rxfp4] (agonist, full agonist; pKd 8.6; mouse; PMID 24188028)